MNXR154833: Lactonization of atorvastatin in hepatocytes

Reaction: diphosphate + H(+) + AMP + atorvastatin lactone = Atorvastatin-acid + ATP
Mass and charge balanced.

The same reaction in each source database:
- BiGG ATVLAChc (Lactonization of atorvastatin in hepatocytes): AMP C10H12N5O7P + Diphosphate + Atorvastatin-lactone = ATP C10H12N5O13P3 + Atorvastatin-acid
- VMH ATVLAChc: ATP + atorvastatin-acid => AMP + Diphosphate + atorvastatin-lactone
